SynGO synapse annotation of Adgrb2
Organism: Mus musculus
Type: Gene Ontology causal activity model
Rationale: Cultured hippocampal neurons were immunostained for endogenous ADGRB2 (aka. BAI2), pre-synaptic marker protein synaptophysin (SYP) and postsynaptic marker PSD95 (DLG4). Confocal microscopy confirmed synaptic localization for ADGRB2 by partial co-localization with both marker proteins. The data does not support a more specific annotation to either pre- or post-synaptic compartments. --- The experimental data annotated here will be included in an upcoming manuscript (by the SynGO consortium) that describes the SynGO 1.2 update, when a PMID is available this annotation will be updated with the respective reference.. Experimental description: Microscopy experiments were performed in cultured hippocampal mouse neurons. antibody: Alomone, ABR-022, Rabbit, poly

Annotated activities:
1. activity of Adgrb2 [cell-based assay, confocal microscopy, immunodetection assay: PMID 31171447]
   occurs in: synapse (part of glutamatergic synapse (part of hippocampal formation)) [PMID 31171447]

Gene products: Adgrb2